MNXR172529: alpha-D-xyloside xylohydrolase

Reaction: hydrolyzed Isoprimeverose = Isoprimeverose + H2O
Not balanced or not checked.
Compounds:
- hydrolyzed Isoprimeverose (MNXM1099981; sabiorkM:30558)
- Isoprimeverose (MNXM819712; sabiorkM:30421), C11H20O10, charge 0, SMILES O=C[C@H](O)[C@@H](O)[C@H](O)[C@H](O)CO[C@H]1OC[C@@H](O)[C@H](O)[C@H]1O
- H2O (WATER; mnx:WATER), H2O, charge 0, SMILES [H]O[H]
EC numbers: 3.2.1.177 (alpha-D-xyloside xylohydrolase)

The same reaction in each source database:
- SABIO-RK 14695: H2O + Isoprimeverose = hydrolyzed Isoprimeverose
